Pathway: chitin degradation
Organism: Bos taurus (Bovine)

Class: Glycan degradation

Member: Di-N-acetylchitobiase, gene CTBS, UniProt Q01458, EC 3.2.1.-
  N,N'-diacetylchitobiose + H2O => 2 N-acetyl-D-glucosamine [RHEA:30671] PMID:1527079
  alpha-di-N-acetylchitobiose + H2O => N-acetyl-beta-D-glucosamine + N-acetyl-alpha-D-glucosamine [RHEA:85211]
  alpha-tri-N-acetylchitotriose + H2O => beta-di-N-acetylchitobiose + N-acetyl-alpha-D-glucosamine [RHEA:85207]
  alpha-tetra-N-acetylchitotetraose + H2O => beta-tri-N-acetylchitotriose + N-acetyl-alpha-D-glucosamine [RHEA:85203]
  alpha-penta-N-acetylchitopentaose + H2O => beta-tetra-N-acetylchitotetraose + N-acetyl-alpha-D-glucosamine [RHEA:85199]
  alpha-hexa-N-acetylchitohexaose + H2O => beta-penta-N-acetylchitopentaose + N-acetyl-alpha-D-glucosamine [RHEA:85195]
  alpha-D-Man-(1->3)-[alpha-D-Man-(1->6)]-beta-D-Man-(1->4)-beta-D-GlcNAc-(1->4)-D-GlcNAc + H2O => alpha-D-Man-(1->3)-[alpha-D-Man-(1->6)]-beta-D-Man-(1->4)-D-GlcNAc + N-acetyl-D-glucosamine [RHEA:84983]
  Location: Lysosome
  Evidence for the pathway: experimental (PMID:1527079)
